Reaction: NAD+ + 1-Pentanol <-> NADH + H+ + 1-Pentanal (SABIO-RK)

Arabidopsis thaliana: With NAD(+) or NADP(+) as acceptor (EC 1.1.1), TRI (Q9ZW16). Source: Substrate flexibility and reaction specificity of tropinone reductase-like short-chain dehydrogenases (PMID 24583623).
  - NADH + H+ + 1-Pentanal => 1-Pentanol + NAD+; rate law Uncompetitive substrate inhibition; recombinant; pH 5, 30 °C; concentration(NADH) 0.0002 M, kcat 0.09 ± 0.02 s^-1, Km(1-Pentanal) 6.46e-05 ± 2.1e-06 M, concentration(1-Pentanal) 1e-05 to 0.005 M, kcat/Km(1-Pentanal) 1390 M^-1 s^-1
Candida intermedia: aldehyde reductase (EC 1.1.1.21). Source: Multiple forms of xylose reductase in Candida intermedia: comparison of their functional properties using quantitative structure-activity relationships, steady-state kinetic analysis, and pH studies (PMID 14690376).
  - NADH + 1-Pentanal => 1-Pentanol + NAD+; rate law Michaelis-Menten; pH 7, 25 °C; kcat/Km(1-Pentanal) 400 M^-1 s^-1, Km(1-Pentanal) 0.0147 M, kcat 5.9 s^-1, concentration(NADH) 0.00022 M
Coturnix coturnix japonica: alcohol dehydrogenase (EC 1.1.1.1), ADH1 (P19631). Source: Characterization of Coturnix quail liver alcohol dehydrogenase enzymes (PMID 2789998).
  - 1-Pentanol + NAD+ => NADH + 1-Pentanal; tissue liver; rate law Michaelis-Menten; pH 10, 25 °C; kcat 2.917 s^-1, Km(1-Pentanol) 0.0002 M, concentration(NAD+) 0.0026 M, kcat/Km(1-Pentanol) 1.08e+04 M^-1 s^-1
Drosophila melanogaster: S-(hydroxymethyl)glutathione dehydrogenase (EC 1.1.1.284), Fdh (P46415). Source: Fundamental molecular differences between alcohol dehydrogenase classes (PMID 8197167).
  - NAD+ + 1-Pentanol => NADH + 1-Pentanal + H+; pH 10; concentration(NAD+) 0.0024 M, kcat/Km(1-Pentanol) 2667 M^-1 s^-1, Km(1-Pentanol) 0.0054 M, kcat 14 s^-1
Equus caballus: alcohol dehydrogenase (EC 1.1.1.1), P00327. Source: Alpha-isoenzyme of alcohol dehydrogenase from monkey liver. Cloning, expression, mechanism, coenzyme, and substrate specificity (PMID 1618764).
  - NAD+ + 1-Pentanol => 1-Pentanal + H+ + NADH; tissue liver; rate law Random Bi Bi; pH 7.3, 30 °C; concentration(NAD+) 0.001 M, concentration(1-Pentanol) 3.3e-05 to 0.0003 M, kcat 4.3 s^-1, Km(1-Pentanol) 0.00015 M
Equus caballus: alcohol dehydrogenase (EC 1.1.1.1), P00327. Source: Comparison of three classes of human liver alcohol dehydrogenase. Emphasis on different substrate binding pockets (PMID 2226453).
  - NAD+ + 1-Pentanol => 1-Pentanal + NADH + H+; tissue liver; pH 10, 25 °C; Km(1-Pentanol) 0.00024 M, kcat/Km(1-Pentanol) 2.633e+04 M^-1 s^-1, kcat 6.333 s^-1, concentration(NAD+) 0.0024 M
Homo sapiens: alcohol dehydrogenase (EC 1.1.1.1).
  - NAD+ + 1-Pentanol => 1-Pentanal + NADH + H+; rate law Michaelis-Menten; recombinant; pH 10, 25 °C; Km(1-Pentanol) 0.04 M, kcat/Km(1-Pentanol) 6.133 M^-1 s^-1, concentration(NAD+) 0.0024 M, kcat 0.245 s^-1
  - 1-Pentanol + NAD+ => 1-Pentanal + H+ + NADH; recombinant; pH 10, 24 °C; kcat 2.5 s^-1, kcat/Km(1-Pentanol) 125 M^-1 s^-1, Km(1-Pentanol) 0.02 M, concentration(NAD+) 0.0024 M, concentration(unknown compound) 0.001 to 0.005 mg/ml
Homo sapiens: alcohol dehydrogenase (EC 1.1.1.1), ADH1B (P00325). Source: Comparison of three classes of human liver alcohol dehydrogenase. Emphasis on different substrate binding pockets (PMID 2226453).
  - 1-Pentanol + NAD+ => 1-Pentanal + H+ + NADH; tissue liver; pH 10, 25 °C; kcat 0.6333 s^-1, concentration(NAD+) 0.0024 M, Km(1-Pentanol) 0.00015 M, kcat/Km(1-Pentanol) 4167 M^-1 s^-1
Homo sapiens: alcohol dehydrogenase (EC 1.1.1.1), ADH1B (P00325). Source: Purification and steady-state kinetic characterization of human liver beta 3 beta 3 alcohol dehydrogenase (PMID 2819035).
  - 1-Pentanol + NAD+ => NADH + 1-Pentanal + H+; tissue liver
  - NAD+ + 1-Pentanol => NADH + 1-Pentanal + H+; tissue liver
Homo sapiens: alcohol dehydrogenase (EC 1.1.1.1), ADH1C (P00326). Source: Comparison of three classes of human liver alcohol dehydrogenase. Emphasis on different substrate binding pockets (PMID 2226453).
  - NAD+ + 1-Pentanol => H+ + 1-Pentanal + NADH; tissue liver; pH 10, 25 °C; Km(1-Pentanol) 0.00016 M, kcat 6.167 s^-1, concentration(NAD+) 0.0024 M, kcat/Km(1-Pentanol) 3.833e+04 M^-1 s^-1
Homo sapiens: alcohol dehydrogenase (EC 1.1.1.1), ADH4 (P08319). Source: Physical and enzymatic properties of a class II alcohol dehydrogenase isozyme of human liver: pi-ADH (PMID 6397223).
  - 1-Pentanol + NAD+ => NADH + 1-Pentanal; tissue liver; pH 10, 25 °C; concentration(NAD+) 0.0024 M, kcat/Km(1-Pentanol) 8.333e+04 M^-1 s^-1, kcat 8 s^-1, Km(1-Pentanol) 9e-05 M
Homo sapiens: alcohol dehydrogenase (EC 1.1.1.1), ADH5 (P11766). Source: Hydrophobic anion activation of human liver chi chi alcohol dehydrogenase (PMID 2043614).
  - NAD+ + 1-Pentanol => NADH + H+ + 1-Pentanal; tissue liver; cofactor Zn2+; rate law Michaelis-Menten; pH 10, 25 °C; kcat/Km(1-Pentanol) 116.7 M^-1 s^-1, Km(1-Pentanol) 0.0243 M, kcat 2.9 s^-1, concentration(NAD+) 0.0025 M
  - NAD+ + 1-Pentanol => NADH + 1-Pentanal + H+; tissue liver; cofactor Zn2+; rate law Sequential Bi Bi; pH 10, 25 °C; Km(1-Pentanol) 0.027 ± 0.003 M, concentration(1-Pentanol) 0.005 to 0.05 M, Km(NAD+) 8.7e-05 ± 1.1e-05 M, concentration(NAD+) 0.0004 to 0.01 M, Activation constant(NAD+) 0.000118 ± 1.5e-05 M, kcat 3.583 ± 0.2167 s^-1
  - NAD+ + 1-Pentanol => 1-Pentanal + NADH + H+; tissue liver; activated by 3-Methylbut-2-enal; cofactor Zn2+; rate law Sequential Bi Bi; pH 10, 25 °C; kcat 3.95 ± 0.2833 s^-1, concentration(3-Methylbut-2-enal) 0.02 M, concentration(1-Pentanol) 0.005 to 0.05 M, Km(1-Pentanol) 0.015 ± 0.003 M, concentration(NAD+) 0.0004 to 0.01 M, Activation constant(NAD+) 0.000132 ± 3.5e-05 M, Km(NAD+) 9.2e-05 ± 1.6e-05 M
  - 1-Pentanol + NAD+ => H+ + NADH + 1-Pentanal; tissue liver; activated by 3-Methylbut-2-enal; cofactor Zn2+; rate law Sequential Bi Bi; pH 10, 25 °C; Km(1-Pentanol) 0.011 ± 0.002 M, concentration(NAD+) 0.0004 to 0.01 M, kcat 3.5 ± 0.1667 s^-1, concentration(3-Methylbut-2-enal) 0.05 M, Activation constant(NAD+) 0.00016 ± 1.5e-05 M, concentration(1-Pentanol) 0.005 to 0.05 M, Km(NAD+) 9.5e-05 ± 7e-06 M
  - NAD+ + 1-Pentanol => NADH + H+ + 1-Pentanal; tissue liver; activated by 3-Methylbut-2-enal; cofactor Zn2+; rate law Sequential Bi Bi; pH 10, 25 °C; Km(1-Pentanol) 0.008 ± 0.002 M, concentration(NAD+) 0.0004 to 0.01 M, concentration(1-Pentanol) 0.005 to 0.05 M, kcat 3.9 ± 0.3333 s^-1, Activation constant(NAD+) 0.000325 ± 6e-05 M, concentration(3-Methylbut-2-enal) 0.1 M, Km(NAD+) 9.4e-05 ± 2e-05 M
  - NAD+ + 1-Pentanol => H+ + NADH + 1-Pentanal; tissue liver; cofactor Zn2+; rate law Sequential Bi Bi; pH 9, 25 °C; Km(1-Pentanol) 0.1 ± 0.02 M, Km(NAD+) 0.00023 ± 5e-05 M, Activation constant(NAD+) 6e-05 ± 1e-05 M, concentration(1-Pentanol) 0.005 to 0.05 M, concentration(NAD+) 0.0004 to 0.01 M, kcat 3.833 ± 0.5 s^-1
  - 1-Pentanol + NAD+ => 1-Pentanal + NADH + H+; tissue liver; activated by 3-Methylbut-2-enal; cofactor Zn2+; rate law Sequential Bi Bi; pH 9, 25 °C; concentration(NAD+) 0.0004 to 0.01 M, concentration(1-Pentanol) 0.005 to 0.05 M, Activation constant(NAD+) 0.000118 ± 1.5e-05 M, Km(NAD+) 0.000142 ± 1.5e-05 M, kcat 2.533 ± 0.1 s^-1, Km(1-Pentanol) 0.02 ± 0.003 M, concentration(3-Methylbut-2-enal) 0.05 M
Homo sapiens: alcohol dehydrogenase (EC 1.1.1.1), ADH5 (P11766). Source: Comparison of three classes of human liver alcohol dehydrogenase. Emphasis on different substrate binding pockets (PMID 2226453).
  - 1-Pentanol + NAD+ => 1-Pentanal + NADH + H+; tissue liver; pH 10, 25 °C; kcat 4 s^-1, kcat/Km(1-Pentanol) 183.3 M^-1 s^-1, Km(1-Pentanol) 0.022 M, concentration(NAD+) 0.0024 M
Homo sapiens: alcohol dehydrogenase (EC 1.1.1.1), ADH5 (P11766). Source: Organ-specific human alcohol dehydrogenase: Isolation and characterization of isozymes from testis (PMID 2936344).
  - 1-Pentanol + NAD+ => NADH + 1-Pentanal; tissue testis; pH 10, 25 °C; concentration(NAD+) 0.0024 M, Km(1-Pentanol) 0.027 M, kcat 0.1833 s^-1
Macaca mulatta: alcohol dehydrogenase (EC 1.1.1.1), ADH1A (P28469). Source: Alpha-isoenzyme of alcohol dehydrogenase from monkey liver. Cloning, expression, mechanism, coenzyme, and substrate specificity (PMID 1618764).
  - NAD+ + 1-Pentanol => NADH + H+ + 1-Pentanal; tissue liver; rate law Random Bi Bi; recombinant; pH 7.3, 30 °C; Km(1-Pentanol) 0.00019 M, kcat 2.2 s^-1, concentration(1-Pentanol) 3e-05 to 0.0003 M, concentration(NAD+) 0.002 M
Rattus norvegicus: alcohol dehydrogenase (EC 1.1.1.1), Adh1 (P06757). Source: Characterization of three isoenzymes of rat alcohol dehydrogenase. Tissue distribution and physical and enzymatic properties (PMID 3816781).
  - 1-Pentanol + NAD+ => 1-Pentanal + NADH; tissue stomach; rate law Michaelis-Menten; pH 10, 25 °C; kcat/Km(1-Pentanol) 1.583e+04 M^-1 s^-1, Km(1-Pentanol) 0.0031 M, kcat 48.83 s^-1
Saccharomyces cerevisiae: alcohol dehydrogenase (NADP+) (EC 1.1.1.2). Source: Purification and characterization of a novel NADP-dependent branched-chain alcohol dehydrogenase from Saccharomyces cerevisiae (PMID 9327572).
  - 1-Pentanal + NADH + H+ => NAD+ + 1-Pentanol; rate law Substrate inhibition; pH 6.7, 30 °C; Km(1-Pentanal) 0.00301 M, kcat 81.6 s^-1, Ki(1-Pentanal) 0.0139 M, kcat/Km(1-Pentanal) 2.7e+04 M^-1 s^-1, concentration(NADH) 0.00015 M
Saimiri sciureus: alcohol dehydrogenase (EC 1.1.1.1). Source: Simian liver alcohol dehydrogenase: isolation and characterization of isoenzymes from Saimiri sciureus (PMID 7011375).
  - 1-Pentanol + NAD+ => 1-Pentanal + NADH; tissue liver; rate law Michaelis-Menten; pH 10, 24.8 °C; kcat 0.3333 s^-1, Km(1-Pentanol) 1.8e-05 M, concentration(NAD+) 0.0024 M
  - 1-Pentanol + NAD+ => 1-Pentanal + NADH; tissue liver; rate law Michaelis-Menten; pH 7.5, 24.8 °C; Km(1-Pentanol) 1.2e-05 M, kcat 0.2833 s^-1, concentration(NAD+) 0.0024 M
Struthio camelus: alcohol dehydrogenase (EC 1.1.1.1), ADH4 (P80468). Source: The vertebrate alcohol dehydrogenase system: variable class II type form elucidates separate stages of enzymogenesis (PMID 7479907).
  - 1-Pentanol + NAD+ => 1-Pentanal + NADH + H+; tissue liver; pH 10, 25 °C; Km(1-Pentanol) 2.5e-05 M, kcat 0.3667 s^-1